Organism: Homo sapiens
Source: HGNC, mainclass

Members (9):
1. AFF1, AFF2, AFF3, AFF4, ELL, ELL2, ELL3, MLLT1, MLLT3

Category: Super elongation complex